A biosynthetic gene cluster
Organism: Streptococcus agalactiae (NCBI taxon 1311)
Biosynthetic class: saccharide
Locus: AF332901.1
Annotation: completeness unknown, quality questionable.

Genes, in cluster order
- cpsD (AAL57102.1; 41 aa, + strand): CpsD
- cpsE (AAL57103.1; 449 aa, + strand): CpsE. predicted role: biosynthetic, additional; domains Bac_transf
- cpsF (AAL57104.1; 149 aa, + strand): CpsF
- cpsG (AAL57105.1; 157 aa, + strand): CpsG. predicted role: biosynthetic, additional; domains Glyco_tran_28_C
- cpsH (AAL57106.1; 115 aa, + strand): CpsH

References: PMID 11773119

This cluster makes capsular polysaccharide (MIBiG BGC0000742).

Compounds
- capsular polysaccharide: C49H82N2O39, 1322.4495 Da; SMILES CC(=O)N[C@@H]1[C@H](C[C@@](O[C@H]1[C@@H]([C@@H](CO)O)O)(C(=O)O)O[C@H]2[C@H]([C@H](O[C@H]([C@@H]2O)O[C@@H]3[C@H](O[C@@H]([C@@H]([C@H]3O)NC(=O)C)OC[C@@H]4[C@H]([C@@H]([C@H]([C@H](O4)O[C@H]5[C@H](O[C@H]([C@@H]([C@H]5O[C@H]6[C@@H]([C@H]([C@@H]([C@H](O6)CO)O)O)O)O)O[C@@H]7[C@H](O[C@H]([C@@H]([C@H]7O)O)O)CO)CO)O)O)O)CO)CO)O)O; database ids pubchem:3083207